P53-HSF1-PGC1A integrated responses in HD
Mitochondrial Dysfunction in Huntington’s Disease; Interplay Between HSF1, p53 and PGC-1α Transcription Factors. Taylor A. Intihar, et al. Front Cell Neurosci. 2019;13:103. PMC6433789, F3

Model for p53-HSF1-PGC1α integrated responses in HD. Crosstalk between the transcription factors p53, HSF1 and PGC-1α regulate transcription, protein homeostasis, mitochondrial function and apoptosis. Different pathways (CREB/TAF4, CK2α’/Fbxw7 and Mdm2) are altered in the presence of mutant HTT (mHTT) that independently lead to the deregulation of the levels and functions of all three transcription factors. However, HSF1 becomes a key player in the subsequent regulation of the levels of both p53 and PGC-1α by directly regulating transcription of PGC-1α and controlling p53 protein stability in HD. The potential role of p53 in the regulation of the HSF1 degradation pathway in HD would add a positive feedback into the p53-HSF1-PGC-1α axis triggering mitochondrial dysfunction and neuronal death.

Candidate Homo sapiens genes, from OCR of the figure and alias matching: TAF4, HTT, SSBP1, HSF1, FBXW7, DHRS2, MDM2
